Pathway: N-acetylmuramate degradation
Organism: Escherichia coli O81 (strain ED1a)

Class: Amino-sugar metabolism

Member: N-acetylmuramic acid 6-phosphate etherase, gene murQ (ECED1_2870), UniProt B7MY79, EC 4.2.1.126
  N-acetyl-D-muramate 6-phosphate + H2O = N-acetyl-D-glucosamine 6-phosphate + (R)-lactate [RHEA:26410]
  Evidence for the pathway: by sequence model
